L-arginine biosynthesis in Colwellia psychrerythraea (strain 34H / ATCC BAA-681) (Vibrio psychroerythus)

Class: Amino-acid biosynthesis

Regulator: Arginine repressor, gene argR (CPS_4515), UniProt Q47VK9
  Location: Cytoplasm
  Function: Regulates arginine biosynthesis genes.

Sub-pathway: L-arginine from L-ornithine and carbamoyl phosphate
Step 2 of 3: Argininosuccinate synthase, gene argG (CPS_0463), UniProt Q489P3, EC 6.3.4.5
  L-citrulline + L-aspartate + ATP = 2-(N(omega)-L-arginino)succinate + AMP + diphosphate + H(+) [RHEA:10932]
  Location: Cytoplasm
  Evidence for the pathway: by sequence model

Sub-pathway: L-ornithine and N-acetyl-L-glutamate from L-glutamate and N(2)-acetyl-L-ornithine (cyclic)
Step 1 of 1: Arginine biosynthesis bifunctional protein ArgJ, gene argJ (CPS_1312), UniProt Q486G0, EC 2.3.1.35, 2.3.1.1
  N(2)-acetyl-L-ornithine + L-glutamate = N-acetyl-L-glutamate + L-ornithine [RHEA:15349]
  L-glutamate + acetyl-CoA = N-acetyl-L-glutamate + CoA + H(+) [RHEA:24292]
  Location: Cytoplasm
  Function: Catalyzes two activities which are involved in the cyclic version of arginine biosynthesis: the synthesis of N-acetylglutamate from glutamate and acetyl-CoA as the acetyl donor, and of ornithine by transacetylation between N(2)-acetylornithine and glutamate.
  Evidence for the pathway: by sequence model

Sub-pathway: N(2)-acetyl-L-ornithine from L-glutamate
Step 1 of 4: Arginine biosynthesis bifunctional protein ArgJ, gene argJ (CPS_1312), UniProt Q486G0, EC 2.3.1.35, 2.3.1.1
  N(2)-acetyl-L-ornithine + L-glutamate = N-acetyl-L-glutamate + L-ornithine [RHEA:15349]
  L-glutamate + acetyl-CoA = N-acetyl-L-glutamate + CoA + H(+) [RHEA:24292]
  Location: Cytoplasm
  Function: Catalyzes two activities which are involved in the cyclic version of arginine biosynthesis: the synthesis of N-acetylglutamate from glutamate and acetyl-CoA as the acetyl donor, and of ornithine by transacetylation between N(2)-acetylornithine and glutamate.
  Evidence for the pathway: by sequence model
Step 2 of 4: Acetylglutamate kinase, gene argB (CPS_0461), UniProt Q489P5, EC 2.7.2.8
  N-acetyl-L-glutamate + ATP = N-acetyl-L-glutamyl 5-phosphate + ADP [RHEA:14629]
  Location: Cytoplasm
  Function: Catalyzes the ATP-dependent phosphorylation of N-acetyl-L-glutamate.
  Evidence for the pathway: by sequence model
